TRMT11
Organism: Homo sapiens

Complexes listed under this subunit:
- HT_SC_Cluster200: TRMT11, ALKBH8, TRMT9B, TRMT112 [Compleat]
- adoMet-dependent tRNA methyltransferase (Mtase) Complex: TRMT11, TRMT112 [Compleat, ComplexPortal, hu.MAP3; PMID 14755292, 15899842, 34948388]